Pathway figure: Multiple Roles of Sirtuin 6 in Adipose Tissue Inflammation
Paper: Multiple Roles of Sirtuin 6 in Adipose Tissue Inflammation. Eun Ju Bae, et al. Diabetes Metab J. 2023 Mar;47(2):164-172. PMC10040615, F1

Caption: Inhibition of adipose tissue inflammation by sirtuin 6 (Sirt6). In adipocytes, Sirt6 increases the production of the type 2 cytokine interleukin 4 (IL-4) to promote M2-type macrophage polarization in a paracrine manner. In eosinophils, Sirt6 forms a ternary complex with GATA binding protein 1 (GATA-1) and p300 acetyltransferase to positively regulate GTAT-1 transcriptional activity. In macrophages, Sirt6 inhibits the nuclear factor-κB (NF-κB)–IL-6–signal transducer and activator of transcription 3 (STAT3) signaling axis and suppresses M1-type macrophage polarization in an autocrine manner. Conversely, Sirt6 activates the phosphoinositide 3-kinases (PI3K)-Akt pathway and promotes M2-type macrophage polarization.
